A KEGG ortholog group

[Functional classification]
KEGG Orthology (KO) > Not Included in Pathway or Brite > Unclassified: metabolism > Enzymes with EC numbers

The ortholog described above: hydrogenase-4 component I
KEGG ortholog K12144
Symbol: hyfI
EC: 1.-.-.-

[Genes in model organisms]
Escherichia coli K-12 MG1655: hyfI

[Cross-references]
COG: COG3260
TC: 3.D.1.9.1

[References]
Andrews SC et al. A 12-cistron Escherichia coli operon (hyf) encoding a putative proton-translocating formate hydrogenlyase system. Microbiology 143 ( Pt 11):3633-47 (1997) PMID:9387241
